8-methylquinoline
Homo sapiens, Comparative Toxicogenomics Database, MeSH C057609

8-methylquinoline results in increased activity of protein:
- ESR1 (PMID 30896932)

Interactions in context:
- 8-methylquinoline inhibits the reaction [Estradiol binds to ESR1 protein] (PMID 30896932)
- Hydralazine inhibits the reaction [8-methylquinoline results in increased activity of ESR1 protein] (PMID 30896932)

Effects on cell and tissue processes:
- 8-methylquinoline results in increased positive regulation of intracellular estrogen receptor signaling pathway, in Cell Line, Tumor (PMID 30896932)
- Hydralazine inhibits the reaction [8-methylquinoline results in increased positive regulation of intracellular estrogen receptor signaling pathway], in Cell Line, Tumor (PMID 30896932)
